MRX16 (SGD:S000002539)
Organism: Saccharomyces cerevisiae S288C
Type: Gene Ontology causal activity model

Annotated activities:
- MRX16 has no recorded biological process [no data found: GO_REF:0000015]
- MRX16 has no recorded molecular function [no data found: GO_REF:0000015]
Other statements:
- MRX16 (located in cytoplasm) [high throughput direct assay: PMID 14562095]
- MRX16 (located in mitochondrion) [high throughput direct assay: PMID 22842922]
- MRX16 (located in nucleus) [high throughput direct assay: PMID 14562095]